Organism: Escherichia coli K-12 MG1655
EC: 3.5.1.94
Location: Cytoplasmic
General function: Involved in hydrolase activity
Specific function: Involved in the breakdown of putrescine via hydrolysis of the gamma-glutamyl linkage of gamma-glutamyl-gamma- aminobutyrate

Reactions
gamma-glutamyl-gamma-aminobutyrate + Water => gamma-Aminobutyric acid + L-Glutamate

Metabolites
4-(Glutamylamino) butanoate; gamma-Aminobutyric acid; L-Glutamate; Water

Gene Ontology
Function: catalytic activity; hydrolase activity
Process: cellular amino acid and derivative metabolic process; cellular amino acid metabolic process; cellular metabolic process; glutamine family amino acid metabolic process; glutamine metabolic process; metabolic process

References
PMID 9097039, PMID 9278503, PMID 16738553, PMID 15590624

Protein: Gamma-glutamyl-gamma-aminobutyrate hydrolase (puuD, b1298, UniProt P76038); also called Gamma-Glu-GABA hydrolase